Curated chemical-gene interactions, Comparative Toxicogenomics Database
Organism: Mus musculus

The compound results in increased expression of protein:
- Acad8, Ahcy, Alad, Aldh1l1, Aldh2, Aldh7a1, Aldh8a1, Arg1, Bckdha, Cps1, Cth, Cyb5a, Dnajb11, Dpys, Eno1, Ephx2, Fbp1, Glud1, Got1, Gprin1, Gstz1, Haao, Hacl1, Hpd, Inmt, Mdh1, pc, Pcca, Pm20d1, Prdx1, Psma1, Psma6, Shmt1, Sod1, Sord, Trf (PMID 27604104)

The compound results in decreased expression of protein:
- Acadm, Aco2, Adh1, Aldh4a1, Aldob, Cat, Cc2d1b, Mccc2, Tlk1 (PMID 27604104)
- Il5 (PMID 19041680)

The compound affects the expression of protein:
- Ass1, Pdha1 (PMID 27604104)

The compound results in decreased expression of mRNA:
- Glul, Got1 (PMID 27604104)

The compound results in increased activity of protein:
- Ahr (PMID 28669845)

Interactions in context:
- the compound binds to and results in increased activity of AHR protein (PMID 15099731)
- the compound results in increased expression of and results in increased activity of CYP1A1 protein (PMID 27604104)
- the compound results in increased expression of and results in increased activity of CYP1A2 protein (PMID 27604104)

Compound: 2,3,7,8-tetrabromodibenzo-4-dioxin (MeSH C066841)
